Operon: yafU
Organism: Escherichia coli K-12 MG1655
Source: RegulonDB 14.5
Location: 238746-239084, reverse strand
Promoter sequences: the transcription start is the capital letter

Genes in order:
1. yafU (b0218): putative inner membrane protein

Transcription units:
- yafU, from promoter yafUp (sigma32). Weak evidence.
